Relations of Homo sapiens SMCP in Comparative Toxicogenomics Database, through Pathway Commons
This database curates links between chemicals and genes. Its gene-to-gene pairs are inferred by rule, often only because both genes are linked to the same chemical, so the cited papers may not show a direct effect.

SMCP is affected by CGP 52608 [PMID 28238834]; atrazine [PMID 22378314]; benzo[a]pyrene [PMID 27901495]; polychlorobiphenyl [PMID 21334430]; sodium arsenite [PMID 29301061].
SMCP is in a complex with RORA.